Organism: Cereibacter sphaeroides (strain ATCC 17025 / ATH 2.4.3) (Rhodobacter sphaeroides)

Sub-pathway: (S)-tetrahydrodipicolinate from L-aspartate
Step 3 of 4: 4-hydroxy-tetrahydrodipicolinate synthase, gene dapA (Rsph17025_0124), UniProt A4WNS1, EC 4.3.3.7
  L-aspartate 4-semialdehyde + pyruvate = (2S,4S)-4-hydroxy-2,3,4,5-tetrahydrodipicolinate + H2O + H(+) [RHEA:34171]
  Location: Cytoplasm
  Evidence for the pathway: by sequence model
Step 4 of 4: 4-hydroxy-tetrahydrodipicolinate reductase, gene dapB (Rsph17025_2925), UniProt A4WWP7, EC 1.17.1.8
  (S)-2,3,4,5-tetrahydrodipicolinate + NAD(+) + H2O = (2S,4S)-4-hydroxy-2,3,4,5-tetrahydrodipicolinate + NADH + H(+) [RHEA:35323]
  (S)-2,3,4,5-tetrahydrodipicolinate + NADP(+) + H2O = (2S,4S)-4-hydroxy-2,3,4,5-tetrahydrodipicolinate + NADPH + H(+) [RHEA:35331]
  Location: Cytoplasm
  Function: Catalyzes the conversion of 4-hydroxy-tetrahydrodipicolinate (HTPA) to tetrahydrodipicolinate.
  Evidence for the pathway: by sequence model

Sub-pathway: LL-2,6-diaminopimelate from (S)-tetrahydrodipicolinate (succinylase route)
Step 1 of 3: 2,3,4,5-tetrahydropyridine-2,6-dicarboxylate N-succinyltransferase, gene dapD (Rsph17025_0046), UniProt A4WNJ4, EC 2.3.1.117
  (S)-2,3,4,5-tetrahydrodipicolinate + succinyl-CoA + H2O = (S)-2-succinylamino-6-oxoheptanedioate + CoA [RHEA:17325]
  Location: Cytoplasm
  Evidence for the pathway: by sequence model
Step 3 of 3: Succinyl-diaminopimelate desuccinylase, gene dapE (Rsph17025_0048), UniProt A4WNJ6, EC 3.5.1.18
  N-succinyl-(2S,6S)-2,6-diaminopimelate + H2O = (2S,6S)-2,6-diaminopimelate + succinate [RHEA:22608]
  Cofactors: Zn(2+), Co(2+)
  Evidence for the pathway: by sequence model

Pathway: L-lysine biosynthesis via DAP pathway (amino-acid biosynthesis) in Cereibacter sphaeroides (strain ATCC 17025 / ATH 2.4.3) (Rhodobacter sphaeroides).
